Organism: Hordeum vulgare (Barley)

Sub-pathway: acetoacetate and fumarate from L-phenylalanine
Step 3 of 6: 4-hydroxyphenylpyruvate dioxygenase, UniProt O48604, EC 1.13.11.27
  3-(4-hydroxyphenyl)pyruvate + O2 = homogentisate + CO2 [RHEA:16189]
  Cofactors: Fe cation
  Location: Cytoplasm

Pathway: L-phenylalanine degradation (amino-acid degradation) in Hordeum vulgare (Barley).
